Gautam2020-Metabolic network of Thermotoga sp. Strain RQ7 (BioModels BIOMD0000001092): Novobiocin biosynthesis
Organism: Thermotoga sp. RQ7
2 reactions and 5 genes.
The model assigns no subsystems; reactions are grouped by the KEGG pathway of their KEGG reaction, so a group may be only a fragment of its pathway.

1. Prephenate dehydrogenase, EC 1.3.1.12
   NAD + Prephenate → 3-(4-Hydroxyphenyl)pyruvate + CO2 + NADH; Nicotinamide adenine dinucleotide - reduced  (cytosol)
   Genes: TRQ7_RS03080

2. Tyrosine transaminase, EC 2.6.1.57, 2.6.1.5, 2.6.1.9, 2.6.1.1
   2_Oxoglutarate + L-Tyrosine ⇌ 3-(4-Hydroxyphenyl)pyruvate + L-Glutamate  (cytosol)
   Genes: TRQ7_RS08970 or TRQ7_RS05770 or TRQ7_RS07945 or TRQ7_RS08530